One subsystem of Ankrah2021 - Genome scale metabolic model of Drosophila gut microbe Lactobacillus brevis (BioModels MODEL2002040005), a genome-scale metabolic model of Levilactobacillus brevis: 5 reactions and 10 genes.

- L-Malate <=> Fumarate + H2O in the cytoplasm. Fumarase (EC 4.2.1.2), encoded by LbDm2_0607.
- Menaquinone 7 + Succinate <=> Fumarate + Menaquinol 7 in the cytoplasm. SUCD3BC (EC 1.3.5.1), encoded by LbDm2_0281.
- Citrate => Acetate + Oxaloacetate in the cytoplasm. Citrate lyase (EC 4.1.3.6), encoded by LbDm2_0921 and LbDm2_0926 and LbDm2_0925 and LbDm2_0924 and LbDm2_0923 and LbDm2_0922.
- L-Malate + Nicotinamide adenine dinucleotide <=> H+ + Nicotinamide adenine dinucleotide - reduced + Oxaloacetate in the cytoplasm. Malate dehydrogenase (EC 1.1.1.37), encoded by no_Lb_equivalent.
- ATP + Bicarbonate + Pyruvate => ADP + H+ + Oxaloacetate + Phosphate in the cytoplasm. Pyruvate carboxylase (EC 6.4.1.1), encoded by LbDm2_0293.

Genes: LbDm2_0607, LbDm2_0921, LbDm2_0926, LbDm2_0925, LbDm2_0924, LbDm2_0923, LbDm2_0922, LbDm2_0293, no_Lb_equivalent, LbDm2_0281

Subsystem: Citric acid cycle